CHN2 (chimerin 2)
Homo sapiens, PhosphoSitePlus regulatory sites

Protein type: GAP; GAP, Rac/Rho
UniProt: P52757

Modified sites with a known effect (3):
- Y21 phosphorylation: VSSDAEEyQPPIWKS | function: activity, inhibited | process: cell motility, altered | note: negatively controls Rac-GAP activity | PMID 17560670
- Y153 phosphorylation: KMTTNPIyEHIGYAT | function: intracellular localization; activity, inhibited | process: cytoskeletal reorganization | PMID 19201754
- S171 phosphorylation: EKVSRRLsRSKNEPR | function: molecular association, regulation; intracellular localization; activity, inhibited | process: cell motility, altered | protein binding: RAC1 (effect not reported) | PMID 20335173
